Reaction: H2O + 11,12-EET <-> 11,12-DHET (SABIO-RK)

Homo sapiens: soluble epoxide hydrolase (EC 3.3.2.10), EPHX1 (P07099). Source: EH3 (ABHD9): the first member of a new epoxide hydrolase family with high activity for fatty acid epoxides (PMID 22798687).
  H2O + 11,12-EET => 11,12-DHET; rate law Michaelis-Menten; recombinant; pH 8, 37 °C; Km(11,12-EET) 4e-07 ± 8e-08 M, Vmax 1e-05 ± 5e-07 mol s^-1 g^-1, kcat/Km(11,12-EET) 1.2e+06 M^-1 s^-1, concentration(11,12-EET) 0 to 4e-05 M
Homo sapiens: soluble epoxide hydrolase (EC 3.3.2.10), EPHX2 (P34913). Source: EH3 (ABHD9): the first member of a new epoxide hydrolase family with high activity for fatty acid epoxides (PMID 22798687).
  11,12-EET + H2O => 11,12-DHET; rate law Michaelis-Menten; recombinant; pH 8, 37 °C; Km(11,12-EET) 3.4e-06 ± 3e-07 M, concentration(11,12-EET) 0 to 4e-05 M, kcat/Km(11,12-EET) 1.4e+06 M^-1 s^-1, Vmax 7.5e-05 ± 1.667e-06 mol s^-1 g^-1
Homo sapiens: soluble epoxide hydrolase (EC 3.3.2.10), EPHX3 (Q9H6B9). Source: EH3 (ABHD9): the first member of a new epoxide hydrolase family with high activity for fatty acid epoxides (PMID 22798687).
  H2O + 11,12-EET => 11,12-DHET; rate law Michaelis-Menten; recombinant; pH 8, 37 °C; concentration(11,12-EET) 0 to 4e-05 M, Km(11,12-EET) 8e-05 ± 1e-05 M, Vmax 0.0008333 ± 8.333e-05 mol s^-1 g^-1, kcat/Km(11,12-EET) 4e+05 M^-1 s^-1